A biochemical reaction

[Equation]
trans,trans-Farnesyl diphosphate <=> Viridiflorene + Diphosphate

[Compounds]
Diphosphate (C00013, H4P2O7)
trans,trans-Farnesyl diphosphate (C00448, C15H28O7P2)
Viridiflorene (C20162, C15H24)

[Substrate-product pairs]
trans,trans-Farnesyl diphosphate / Viridiflorene (RC02699)

This reaction is (2E,6E)-farnesyl-diphosphate diphosphate-lyase (viridiflorene-forming).
KEGG reaction R09888

[Enzymes]
viridiflorene synthase (EC 4.2.3.88)

[Cross-references]
RHEA: 31814
